NtrC regulon
Chromobacterium violaceum ATCC 12472, RegPrecise 3

Biological process: Nitrogen assimilation
Effector: Phosphorylated NtrB, signal histidine kinase
Regulator family: Fis
Regulator locus tag: CV3592
Regulog: NtrC - Various betaproteobacteria
Regulator type: Transcription factor
Regulation mode: activator (repressor)
Size: 6 genes in 3 operons
Method: comparative genomics reconstruction; positions are relative to the first gene's start codon

Regulated operons:
- glnK-amtB. Site: TGCACCAAAACCGTGCA at -176 (score 5.2). Genes: glnK (CV4002): Nitrogen regulatory protein P-II; amtB (CV4003): Ammonium transporter.
- ntrB-ntrC. Site: TGCACCAAAATGGTGCA at -118 (score 6). Genes: ntrB (CV3591): Nitrogen regulation protein NR(II) (EC 2.7.3.-); ntrC (CV3592): Nitrogen regulation protein NR(I), Fis family.
- glnA-ntrZ. Sites: GGCACCATATCGGTGCA at -202 (score 5.2); GGCACCAGAATGGTTCA at -172 (score 4.7). Genes: glnA (CV3589): Glutamine synthetase type I (EC 6.3.1.2); ntrZ (CV3590): Conserved hypothetical signal peptide protein.
